A human disease entry

## Genes
  (HP1) AGXT (alanine--glyoxylate aminotransferase)
  (HP2) GRHPR (glyoxylate and hydroxypyruvate reductase)
  (HP3) HOGA1 (4-hydroxy-2-oxoglutarate aldolase 1)

## Pathways
  Glyoxylate and dicarboxylate metabolism (hsa00630)

## Drugs
  Lumasiran sodium
  Nedosiran sodium

This disease is Primary hyperoxaluria.
KEGG disease H00117
Category: Inherited metabolic disorder

Primary hyperoxaluria (PH) is an autosomal recessive disorder characterized by the overproduction of oxalate.

## Classification
  Human diseases in ICD-11 classification > 05 Endocrine, nutritional or metabolic diseases > Metabolic disorders > Inborn errors of metabolism > 5C51  Inborn errors of carbohydrate metabolism

## Cross-references
  ICD-11: 5C51.2
  MeSH: D006960
  OMIM: 259900 260000 613616

## References
  Danpure CJ. Primary hyperoxaluria type 1: AGT mistargeting highlights the fundamental differences between the peroxisomal and mitochondrial protein import pathways. Biochim Biophys Acta 1763:1776-84 (2006) doi:10.1016/j.bbamcr.2006.08.021
  Leumann E and Hoppe B. The primary hyperoxalurias. J Am Soc Nephrol 12:1986-93 (2001)
  Kemper MJ et al. Primary hyperoxaluria type 2. Eur J Pediatr 156:509-12 (1997) PMID:9243228
  Nishiyama K et al. Primary hyperoxaluria type I due to a point mutation of T to C in the coding region of the serine:pyruvate aminotransferase gene. Biochem Biophys Res Commun 176:1093-9 (1991) PMID:2039493 [HP1]
  Cramer SD et al. The gene encoding hydroxypyruvate reductase (GRHPR) is mutated in patients with primary hyperoxaluria type II. Hum Mol Genet 8:2063-9 (1999) PMID:10484776 [HP2]
  M'dimegh S et al. HOGA1 Gene Mutations of Primary Hyperoxaluria Type 3 in Tunisian Patients. J Clin Lab Anal 31:e22053 (2017) PMID:27561601 [HP3]
